Reaction: (2E,6E,10E)-geranylgeranyl diphosphate (MNXM728266) = (+)-copalyl diphosphate (MNXM738940)
Mass and charge balanced.

The same reaction in each source database:
- KEGG: Geranylgeranyl diphosphate <=> Copalyl diphosphate
- MetaCyc: geranylgeranyl diphosphate => (+)-copalyl diphosphate
- Rhea: (2E,6E,10E)-geranylgeranyl diphosphate = (+)-copalyl diphosphate
- ModelSEED: Geranylgeranyl diphosphate = Copalyl diphosphate

Names: (+)-copalyl-diphosphate lyase (decyclizing); (+)-Copalyl-diphosphate lyase (decyclizing); R06298; copalyl diphosphate synthase; RXN-4861.d
EC numbers: 5.5.1.12 (copalyl diphosphate synthase)
Source identifiers: KEGG R06298, MetaCyc RXN-4861, Rhea 24316, ModelSEED rxn15607, ModelSEED rxn24021
MetaNetX MNXR110119
